GEMM_RNA_motif regulon
Vibrio shilonii AK1, RegPrecise 3

Biological process: Second messenger response
Effector: Cyclic diguanylate
Regulator family: RF01051
Regulog: GEMM_RNA_motif - Vibrionales
Regulator type: RNA regulatory element
Size: 1 genes in 1 operons
Method: comparative genomics reconstruction; positions are relative to the first gene's start codon

Regulated operons:
- tfoX. Element: GTCACGCACAGGGCA... at -204 (score 72.7). Genes: tfoX (VSAK1_04062): Positive regulator of competence TfoX.
